MNXR174957: oligopeptide-transporting ATPase

Reaction: H(+) (MNXM1) [side 1] + ADP (MNXM40333) [side 1] + N-Acetyl-D-glucosaminyl-N-acetylmuramoyl-L-Ala-D-glutamyl-6-carboxy-L-lysyl-D-alanine (MNXM727419) [side 1] + phosphate (MNXM9) [side 1] = ATP (MNXM3) [side 1] + N-Acetyl-D-glucosaminyl-N-acetylmuramoyl-L-Ala-D-glutamyl-6-carboxy-L-lysyl-D-alanine (MNXM727419) [side 2] + H2O (WATER) [side 1]
Mass and charge balanced. Transport between compartments.
Compounds:
- H(+) (MNXM1; mnx:PROTON), H, charge 1, SMILES [H+]
- ADP (MNXM40333; chebi:456216), C10H12N5O10P2, charge -3, SMILES NC1=NC=NC2=C1N=CN2[C@@H]1O[C@H](COP(=O)([O-])OP(=O)([O-])[O-])[C@@H](O)[C@H]1O
- N-Acetyl-D-glucosaminyl-N-acetylmuramoyl-L-Ala-D-glutamyl-6-carboxy-L-lysyl-D-alanine (MNXM727419; keggC:C04904), C37H61N7O21, charge 0, SMILES CC(=O)N[C@@H]1[C@@H](OC(C)C(=O)N[C@@H](C)C(=O)N[C@H](CCC(=O)N[C@@H](CCCC(N)C(=O)O)C(=O)N[C@H](C)C(=O)O)C(=O)O)[C@H](O[C@@H]2O[C@H](CO)[C@@H](O)[C@H](O)[C@H]2NC(C)=O)[C@@H](CO)O[C@@H]1O
- phosphate (MNXM9; chebi:43474), HO4P, charge -2, SMILES [H]OP(=O)([O-])[O-]
- ATP (MNXM3; chebi:30616), C10H12N5O13P3, charge -4, SMILES NC1=NC=NC2=C1N=CN2[C@@H]1O[C@H](COP(=O)([O-])OP(=O)([O-])OP(=O)([O-])[O-])[C@@H](O)[C@H]1O
- H2O (WATER; mnx:WATER), H2O, charge 0, SMILES [H]O[H]
EC numbers: 3.6.3.23 (Transferred entry: 7.4.2.6)

The same reaction in each source database:
- ModelSEED rxn18645 (oligopeptide-transporting ATPase; 3.6.3.23-RXN.ce.metaexp.CPD-13359_CPD-13359; ATP phosphohydrolase (oligopeptide-importing); oligopeptide permease): H2O [inside] + ATP [inside] + N-Acetyl-D-glucosaminyl-N-acetylmuramoyl-L-Ala-D-glutamyl-6-carboxy- L-lysyl-D-alanine [outside] = ADP [inside] + Phosphate [inside] + H+ [inside] + N-Acetyl-D-glucosaminyl-N-acetylmuramoyl-L-Ala-D-glutamyl-6-carboxy- L-lysyl-D-alanine [inside]
